A glycan

Properties
  Mass: 951.9
  Composition: (GalNAc)2 (Glc)1 (GlcNAc)1 (Man)1

Name of this glycan: (GalNAc)2 (Glc)1 (GlcNAc)1 (Man)1
KEGG glycan G06720

Cross-references
  CCSD
  GlyTouCan: G96977YE
  JCGGDB: JCGG-STR012669
